Bixafen: biotransformation pathway (enviPath, EAWAG-SOIL)

The route of degradation of bixafen was investigated in four soils with two appropriate radiolabelling positions (pyrazole and dichlorophenyl positions) in a standard aerobic degradation study. The study was performed under non-sterile laboratory conditions at 20 ̊C and 55% MWHC for 120 days. The 4 German soil types tested, (2 silt loams, a sandy loam and a loam soil) represented a range of pH of 5.4-6.4 (in 0.01 M CaCl2) and organic carbon content of 1.1-2.62 %. Although the RMS notes that only a narrow range of pH was represented by the soils tested in the laboratory degradation study (see Table B.8.2), given the physical- chemical properties of the compound and that hydrolysis is not expected to be a major route of degradation, an effect of pH on degradation is considered unlikely. The results of this study have been relied on only for triggering the requirement for field dissipation trials, (which included soils of pH 6.1-7.5), so this is not considered to impact on the risk assessment. Under aerobic laboratory conditions, bixafen showed only very slow degradation with 86.4-91.6% AR remaining as unchanged bixafen at the end of the study, (<10%AR degraded from day 0 concentration). Consequently, no major metabolites were detected above 10%AR and degradation products were formed at less than 5% AR over the study duration. With the pyrazole-radiolabel only, a minor metabolite, BYF 00587-desmethyl- pyrazole-4-carboxylic acid, was identified at levels up to 2.9% AR (silt loam), but was present at ≤0.6% AR in the other 3 soils. Other unidentified radioactivity accounted for 0.2- 2.5% AR. Mineralisation to CO2 was low at a maximum of 0.7-1.6% AR (pyrazole-label) and 0.1-0.4%AR (dichlorophenyl-label) at 120 days. Unextracted residues at 120 days ranged between 7.5-10.4% AR (pyrazole-label) and 9–12% AR (dichlorophenyl-label). There was no significant difference between the results from the two different radiolabelling positions, except for the detection of minor amounts of BYF 00587- desmethyl-pyrazole-4-carboxylic acid from the pyrazole-labelled test substance.